Candidate Homo sapiens genes, from OCR of the figure and alias matching: EPO, STAM, IFNG, PIM1, IL6

Caption: . JAK—STAT signaling pathway.
Paper: Effects of dietary lipids on the hepatopancreas transcriptome of Chinese mitten crab (Eriocheir sinensis). Banghong Wei, et al. PLoS One. 2017;12(7):e0182087. PMC5533325, Fig 6
Pathway figure: Dietary lipids on the hepatopancreas transcriptome of Chinese mitten crab (Eriocheir sinensis)
